Pathway figure: Proposed biosynthesis pathway of pyrethrin alcohols, known as rethrolones (the compounds in the shaded area), from jasmonic acid (JA)
Paper: Jasmone Hydroxylase, a Key Enzyme in the Synthesis of the Alcohol Moiety of Pyrethrin Insecticides. Wei Li, et al. Plant Physiol. 2018 Aug;177(4):1498-1509. PMC6084660, F1
Automatic matches of the figure's words to Homo sapiens gene names (unchecked): LOX

Caption: Proposed biosynthesis pathway of pyrethrin alcohols, known as rethrolones (the compounds in the shaded area), from jasmonic acid (JA). JA is synthesized from linolenic acid in reactions sequentially catalyzed by lipoxygenase (LOX), allene oxide synthase (AOS), allene oxide cyclase (AOC), cis(+)-12-oxo-phytodienoic acid reductase (OPR), and β-oxidation enzymes. JA is converted to jasmone by currently unknown enzymes. As described in this report, the conversion of jasmone to jasmolone is catalyzed by the enzyme jasmolone hydroxylase (JMH). Pyrethrolone and cinerolone are possibly derived from jasmolone in as yet uncharacterized reactions. Finally, each of the three alcohols can be linked to either trans-chrysanthemic acid or pyrethric acid by the enzyme GLIP (GDSL lipase-like protein) to form a total of six types of pyrethrins, called cinerin I, pyrethrin I, and jasmolin I (these three having a trans-chrysanthemic acid moiety) and cinerin II, pyrethrin II, and jasmolin II (with a pyrethric acid moiety).
